A KEGG ortholog group

## Functional classification
  KEGG Orthology (KO) > Not Included in Pathway or Brite > Unclassified: metabolism > Enzymes with EC numbers

Name of this ortholog: alcohol dehydrogenase
KEGG ortholog K19954
Symbol: adh1
EC: 1.1.1.-

## Cross-references
  COG: COG1454

## References
  Liu X et al. Two novel metal-independent long-chain alkyl alcohol dehydrogenases from Geobacillus thermodenitrificans NG80-2. Microbiology 155:2078-85 (2009) PMID:19383697
